Complex: MST27-MST28 vesicle formation complex
Organism: Saccharomyces cerevisiae S288C
Complex Portal accession: CPX-1303
Also called: MST27/MST28 complex

Role in promoting vesicle formation. Appears to provide nucleation sites, which recruit and locally concentrate cytosolic coat complexes onto the membranes of the early secretory pathway. The complexes cycles between the endoplasmic reticulum (ER) and Golgi apparatus, however, its steady-state localization is probably in the ER.

Gene Ontology: COPI-coated vesicle membrane (GO:0030663); vesicle organization (GO:0016050); endoplasmic reticulum (GO:0005783); Golgi apparatus (GO:0005794)

Components:
1. MST28 (Multicopy suppressor of SEC21 protein 28, UniProt P39552)
2. MST27 (Multicopy suppressor of SEC21 protein 27, UniProt P53176)

Evidence: physical interaction evidence used in manual assertion (ECO:0000353); intact:EBI-7749126
References: PMID 12925749, PMID 27903609